Phosphatidylcholine Biosynthesis PC(13M5/13D5) (SMP0030306, PW031188)

Organism: Homo sapiens
Category: Metabolite Pathway / Metabolic

Description:
Phosphatidylcholines (PC) are a class of phospholipids that incorporate a phosphocholine headgroup into a diacylglycerol backbone. They are the most abundant phospholipid in eukaryotic cell membranes and has both structural and signalling roles. In eukaryotes, there exist two phosphatidylcholine biosynthesis pathways: the Kennedy pathway and the methylation pathway. The Kennedy pathway begins with the direct phosphorylation of free choline into phosphocholine followed by conversion into CDP-choline and subsequently phosphatidylcholine. It is the major synthesis route in animals. The methylation pathway involves the 3 successive methylations of phosphatidylethanolamine to form phosphatidylcholine. The first reaction of the Kennedy pathway involves the cytosol-localized enzyme choline/ethanolamine kinase catalyzing the conversion of choline into phosphocholine. Second, choline-phosphate cytidylyltransferase, localized to the endoplasmic reticulum membrane, catalyzes the conversion of phosphocholine to CDP-choline. Last, choline/ethanolaminephosphotransferase catalyzes phosphatidylcholine biosynthesis from CDP-choline. It requires either magnesium or manganese ions as cofactors. A parallel Kennedy pathway forms phosphatidylethanolamine from ethanolamine - the only difference being a different enzyme, ethanolamine-phosphate cytidylyltransferase, catalyzing the second step. Phosphatidylethanolamine is also synthesized from phosphatidylserine in the mitochondrial membrane by phosphatidylserine decarboxylase. Phosphatidylethanolamine funnels into the methylation pathway in which phosphatidylethanolamine N-methyltransferase (PEMT) then catalyzes three sequential N-methylation steps to convert phosphatidylethanolamine to phosphatidylcholine. PEMT uses S-adenosyl-L-methionine as a methyl donor.

Steps:
1. Ethanolamine + Adenosine triphosphate => Adenosine diphosphate + Hydrogen Ion + O-Phosphoethanolamine; catalysed by Choline kinase alpha (CHKA); EC 2.7.1.82
2. Cytidine triphosphate + O-Phosphoethanolamine => CDP-Ethanolamine + Pyrophosphate; catalysed by Ethanolamine-phosphate cytidylyltransferase (PCYT2); EC 2.7.7.14
3. CDP-Ethanolamine + DG(13M5/13D5/0:0) => Cytidine monophosphate + PE(13M5/13D5); catalysed by Choline/ethanolaminephosphotransferase 1 (CEPT1)
4. PE(13M5/13D5) + S-Adenosylmethionine => S-Adenosylhomocysteine + PE-NMe(13M5/13D5); catalysed by Phosphatidylethanolamine N-methyltransferase (PEMT)
5. PE-NMe(13M5/13D5) + S-Adenosylmethionine => PE-NMe2(13M5/13D5) + S-Adenosylhomocysteine; catalysed by Phosphatidylethanolamine N-methyltransferase (PEMT); EC 2.1.1.71
6. PE-NMe2(13M5/13D5) + S-Adenosylmethionine => S-Adenosylhomocysteine + PC(13M5/13D5); catalysed by Phosphatidylethanolamine N-methyltransferase (PEMT); EC 2.1.1.71
7. Choline + Adenosine triphosphate => Adenosine diphosphate + Phosphorylcholine; catalysed by Choline kinase alpha (CHKA)
8. Cytidine triphosphate + Phosphorylcholine => CDP-Choline + Pyrophosphate; catalysed by Choline-phosphate cytidylyltransferase A (PCYT1A); EC 2.7.7.15
9. DG(13M5/13D5/0:0) + CDP-Choline => Cytidine monophosphate + Hydrogen Ion + PC(13M5/13D5); catalysed by Choline/ethanolaminephosphotransferase 1 (CEPT1)
10. PS(13M5/13D5) => PE(13M5/13D5) + Carbon dioxide; catalysed by Phosphatidylserine decarboxylase proenzyme (PISD)

Proteins:
Phosphatidylethanolamine N-methyltransferase (PEMT, Q9UBM1); Phosphatidylserine decarboxylase proenzyme (PISD, Q9UG56); Ethanolamine-phosphate cytidylyltransferase (PCYT2, Q99447); Choline/ethanolaminephosphotransferase 1 (CEPT1, Q9Y6K0); Choline kinase alpha (CHKA, P35790); Choline-phosphate cytidylyltransferase A (PCYT1A, P49585)

Metabolites:
Adenosine diphosphate; Adenosine triphosphate; CDP-Choline; CDP-Ethanolamine; Carbon dioxide; Choline; Cytidine monophosphate; Cytidine triphosphate; DG(13M5/13D5/0:0); Ethanolamine; Hydrogen Ion; O-Phosphoethanolamine; PC(13M5/13D5); PE(13M5/13D5); PE-NMe(13M5/13D5); PE-NMe2(13M5/13D5); PS(13M5/13D5); Phosphorylcholine; Pyrophosphate; S-Adenosylhomocysteine; S-Adenosylmethionine

References:
PMID 19915674, PMID 22791820, PMID 10893425, PMID 24387990, PMID 24387991, PMID 7918629, PMID 9083101, PMID 14702039